# Pdpk1 (3-phosphoinositide dependent protein kinase 1)

Organism: Mus musculus
Source: PhosphoSitePlus regulatory sites

Modified sites with a known effect (6):
- S163 phosphorylation: EKLYFGLsYAKNGEL | domain Pkinase | function: protein conformation; enzymatic activity, induced | PMID 16751192
- S244 phosphorylation: SKQARANsFVGTAQY | domain Pkinase | function: enzymatic activity, induced | process: cell growth, induced | PMID 11570885; 14623982; 35210408
- K299 sumoylation: LIFQKIIkLEYHFPE | domain Pkinase | function: phosphorylation; enzymatic activity, induced | process: cell growth, induced; signaling pathway regulation | note: induces autophosphorylation of itself and mTOR signaling | PMID 35210408
- S504 phosphorylation: LKGEIPWsQELRPEA | domain PH_3 | function: enzymatic activity, inhibited | PMID 19047061
- T516 phosphorylation: PEAKNFKtFFVHTPN | domain PH_3 | function: enzymatic activity, induced | PMID 11877406
- S532 phosphorylation: TYYLMDPsGNAHKWC | domain PH_3 | function: enzymatic activity, inhibited | PMID 19047061

Protein type: EC 2.7.11.1; KINASE; Kinase, protein; Nuclear receptor co-regulator; Protein kinase, AGC; Protein kinase, Ser/Thr (non-receptor)
UniProt: Q9Z2A0
